# Aquareovirus/Orthoreovirus RNA-directed RNA polymerase VP2
KEGG ortholog K26264
Symbol: S2
EC: 2.7.7.48

Functional classification:
  KEGG Orthology (KO) > Brite Hierarchies > Viral protein families > Viral proteins
  Enzymes > 2. Transferases > 2.7  Transferring phosphorus-containing groups > 2.7.7  Nucleotidyltransferases > 2.7.7.48  RNA-directed RNA polymerase
  Viral proteins > dsRNA viruses > Aquareovirus/Orthoreovirus

Cross-references:
  GO: 0003968

References:
  Attoui H et al. Common evolutionary origin of aquareoviruses and orthoreoviruses revealed by genome characterization of Golden shiner reovirus, Grass carp reovirus, Striped  bass reovirus and golden ide reovirus (genus Aquareovirus, family Reoviridae). J Gen Virol 83:1941-1951 (2002) doi:10.1099/0022-1317-83-8-1941
